Organism: Homo sapiens
Source: CORUM
Purification: pull down
Reference: PMID 28751441

Subunits (2):
- FCER1G (Fc epsilon receptor Ig): High affinity immunoglobulin epsilon receptor subunit gamma
- CLEC4E (C-type lectin domain family 4 member E): C-type lectin domain family 4 member E

Complex: CLEC4E-FCER1G complex
Synonyms: MINCLE-Fc epsilon RI gamma complex
Functions: Fc-gamma receptor signaling pathway; regulation of immune response
